MNXR193057: hydroquinone 1,2-dioxygenase

Reaction: (2Z,4E)-4-hydroxy-6-methoxy-6-oxohexa-2,4-dienoate (MNXM1132315) + H(+) (MNXM1) = O2 (MNXM735438) + 2-methoxyhydroquinone (MNXM818887)
Mass and charge balanced.
EC numbers: 1.13.11.66 (hydroquinone 1,2-dioxygenase)

The same reaction in each source database:
- MetaCyc RXN-21348: 2-methoxyhydroquinone + dioxygen => (2Z,4E)-4-hydroxy-6-methoxy-6-oxohexa-2,4-dienoate + H+
